# Ciprofloxacin hydrochloride and dexamethasone
KEGG drug D10296
Also called: Ciprodex (TN)

[Properties]
  Component: Ciprofloxacin hydrochloride, Dexamethasone

[Efficacy]
  Anti-infective

[Classification]
  Anatomical Therapeutic Chemical (ATC) classification > S SENSORY ORGANS > S02 OTOLOGICALS > S02C CORTICOSTEROIDS AND ANTIINFECTIVES IN COMBINATION > S02CA Corticosteroids and antiinfectives in combination > S02CA06 Dexamethasone and antiinfectives
  USP drug classification > Otic Agents > Otic Agents, Combinations > Ciprofloxacin/ Dexamethasone

[Comment]
  Treatment of infections (acute otitis media, acute otitis externa)
  ATC code: S02CA06
  Product: D10296<US>

[Cross-references]
  PubChem: 163312327
